# Apo-citrate lyase phosphoribosyl-dephospho-CoA transferase (citX, b0614, UniProt P0A6G5); also called Apo-ACP nucleodityltransferase, Holo-ACP synthase, Holo-citrate lyase synthase

Organism: Escherichia coli K-12 MG1655
EC: 2.7.7.61
General function: Involved in prosthetic group biosynthetic process
Specific function: Transfers 2-(5''-triphosphoribosyl)-3'- dephosphocoenzyme-A on a serine residue to the apo-acyl carrier protein (gamma chain) of the citrate lyase to yield holo-acyl carrier protein

## Reactions
2'-(5-Triphosphoribosyl)-3'-dephospho-CoA + [an apo citrate-lyase acyl-carrier protein] => Pyrophosphate + Hydrogen ion + [a holo citrate lyase acyl-carrier protein]
2'-(5-Triphosphoribosyl)-3'-dephospho-CoA + citrate lyase apo-[acyl-carrier-protein] => citrate lyase holo-[acyl-carrier-protein] + Pyrophosphate

## Metabolites
2'-(5-Triphosphoribosyl)-3'-dephospho-CoA; Acetic acid; Citric acid; Hydrogen ion; Oxalacetic acid; Pyrophosphate

## Gene Ontology
Process: biosynthetic process; cellular biosynthetic process; cofactor biosynthetic process; metabolic process; prosthetic group biosynthetic process

## References
PMID 9278503, PMID 16738553, PMID 9696764, PMID 10924139, PMID 11042274